N-acetyl-D-galactosamine 6-phosphate amidohydrolase
KEGG reaction R05168

[Equation]
N-Acetyl-D-galactosamine 6-phosphate + H2O <=> D-Galactosamine 6-phosphate + Acetate

[Compounds]
* H2O (C00001, H2O)
* Acetate (C00033, C2H4O2)
* N-Acetyl-D-galactosamine 6-phosphate (C06376, C8H16NO9P)
* D-Galactosamine 6-phosphate (C06377, C6H14NO8P)

[Substrate-product pairs]
* N-Acetyl-D-galactosamine 6-phosphate / D-Galactosamine 6-phosphate (RC00166)
* Acetate / N-Acetyl-D-galactosamine 6-phosphate (RC00300)

[Pathways]
* Galactose metabolism (map00052)
* Amino sugar and nucleotide sugar metabolism (map00520)
* Metabolic pathways (map01100)

[Enzymes]
* (EC 3.5.1.-)

[Orthologs]
* N-acetylgalactosamine-6-phosphate deacetylase (agaA, K02079)

[Cross-references]
* RHEA: 18152
